# TRAFAC class myosin-kinesin ATPase superfamily, Myosin
Organism: Homo sapiens
Source: UniProt family, family

Members (37):
1. MYH1, MYH10, MYH11, MYH13, MYH14, MYH15, MYH16, MYH2, MYH3, MYH4, MYH6, MYH7, MYH7B, MYH8, MYH9, MYO10, MYO15A, MYO15B, MYO18A, MYO18B, MYO19, MYO1A, MYO1B, MYO1C, MYO1D, MYO1E, MYO1F, MYO1G, MYO1H, MYO5A, MYO5B, MYO5C, MYO6, MYO7A, MYO7B, MYO9A, MYO9B